Xylan degradation in Streptomyces coelicolor (strain ATCC BAA-471 / A3(2) / M145)

Class: Glycan degradation

Member: Extracellular exo-alpha-L-arabinofuranosidase, gene abfB (SCO5932), UniProt O54161, EC 3.2.1.55
  Hydrolysis of terminal non-reducing alpha-L-arabinofuranoside residues in alpha-L-arabinosides.
  Location: Secreted
  Function: Involved in the degradation of xylan and is a key enzyme in the complete degradation of the plant cell wall. It has a specific arabinofuranose-debranching activity on xylan from gramineae. Acts synergistically with the xylanases and binds specifically to xylan. From small arabinoxylo-oligosides (ranging from arabinoxylotriose to arabinoxylohexaose), it liberates arabinose and, after prolonged incubation, the purified enzyme exhibits some xylanolytic activity as well (By similarity).
Member: Endo-1,4-beta-xylanase C, gene xlnC (SCO0105), UniProt Q9RI72, EC 3.2.1.8
  Endohydrolysis of (1->4)-beta-D-xylosidic linkages in xylans.
  Location: Secreted
